irf3 (ZFIN:ZDB-GENE-071120-7)
GO-CAM causal activity model. Organism: Danio rerio.

Annotated activities:
- irf3 has transcription cis-regulatory region binding [genetic interaction: PMID 27496972]